Neuraminidase (gene NA, UniProt P03474, HMDBP14249)

Organism: Influenza B virus (B/Lee/1940)
EC: 3.2.1.18
Specific function: Catalyzes the removal of terminal sialic acid residues from viral and cellular glycoconjugates. Cleaves off the terminal sialic acids on the glycosylated HA during virus budding to facilitate virus release. Additionally helps virus spread through the circulation by further removing sialic acids from the cell surface. These cleavages prevent self-aggregation and ensure the efficient spread of the progeny virus from cell to cell. Otherwise, infection would be limited to one round of replication. Described as a receptor-destroying enzyme because it cleaves a terminal sialic acid from the cellular receptors. May facilitate viral invasion of the upper airways by cleaving the sialic acid moieties on the mucin of the airway epithelial cells. Likely to plays a role in the budding process through its association with lipid rafts during intracellular transport. May additionally display a raft-association independent effect on budding. Plays a role in the determination of host range restriction on replication and virulence. Sialidase activity in late endosome/lysosome traffic seems to enhance virus replication.
Domains: Neur (PF00064)

Gene Ontology:
Biological process: carbohydrate metabolic process; viral budding from plasma membrane
Cellular component: integral to membrane; host cell plasma membrane; virion membrane
Molecular function: metal ion binding; exo-alpha-(2->3)-sialidase activity; exo-alpha-(2->6)-sialidase activity; exo-alpha-(2->8)-sialidase activity

References:
PMID 16192481, PMID 7880809, PMID 6294654, PMID 9874196, PMID 10547289, PMID 15159560